superpathway of ammonia assimilation (plants)

Source: MetaCyc pathway diagram

Identifier: PWY-3282

Processes:
1. ATP + ammonium + glu => gln + ADP + H+ + phosphate
   catalysed by: GS1; glutamine synthetase; glutamine synthetase, type IV; glutamine synthetase, type II (tetramer); glutamine synthetase, type II; glutamine synthetase, type II (octamer); GlnA (needs or is activated by Mn2+) (inhibited by AMP, ser, γ-methylphosphinothricin, L-phosphinothricin, carbamoyl phosphate, D,L-α-methylphosphinothricin, D-glucosamine 6-phosphate, ala, 2-amino-3-(phosphomethylphosphinyl)propanoate, trp, L-methionine-D,L-sulphoximine, D,L- γ-hydroxyphosphinothricin, D,L-cyclohexanephosphinothricin, CTP, his, gly); GlnA; GluN; GlnT; GlnN
2. H+ + 2-oxoglutarate + NADH + gln => NAD+ + 2 glu
   catalysed by: GOGAT (needs or is activated by a flavin) (inhibited by glu, asn, oxaloacetate, NAD+, asp); YDL171C
3. gln + 2 H+ + 2-oxoglutarate + 2 a reduced ferredoxin [iron-sulfur] cluster => 2 glu + 2 an oxidized ferredoxin [iron-sulfur] cluster
   catalysed by: glutamate synthase (ferredoxin-dependent); glutamate synthase (ferredoxin-dependent) [chloroplast]; GlsF
